RYR2
Organism: Homo sapiens
Identifier: Q92736
Protein name: Ryanodine receptor 2

Regulation collected from pathway and interaction resources:
CAMK2A (Calcium/calmodulin-dependent protein kinase type II subunit alpha) activates RYR2 [HPRD, KEGG, PhosphoPoint, PhosphoSite, iPTMnet, phosphoELM; PMID 10830164, 14514795, 14715536, 15790957, 17643448, 14532276, 16709901, 23059182, 30571258]
CALM1 (Calmodulin-1) acts on RYR2 [BioGRID, CellTalkDB, HINT; PMID 23040497, 26164367, 31278385, 33754699, 35857850]
PRKACA (cAMP-dependent protein kinase catalytic subunit alpha) activates RYR2 [HPRD, HPRD-phos, KEGG, PhosphoPoint, PhosphoSite, SIGNOR, iPTMnet, phosphoELM; PMID 10830164, 14715536, 29760186, 14532276]
CAMK2D (Calcium/calmodulin-dependent protein kinase type II subunit delta) acts on RYR2 [dbPTM, iPTMnet; PMID 10830164, 20056922]
CALM3 (Calmodulin-3) acts on RYR2 [CellTalkDB; PMID 31278385]
GSTM2 (Glutathione S-transferase Mu 2) inhibits RYR2 [CellTalkDB, Wang; PMID 22406107]
S100A1 (Protein S100-A1) acts on RYR2 [CellTalkDB; PMID 22728873]
SPEG (Striated muscle preferentially expressed protein kinase) inhibits RYR2 [SIGNOR; PMID 32683896]
Signalling regulators without a cited paper, each inhibits RYR2: CASQ1 [Wang]; PPP1CA, PPP2R3B [KEGG]
Signalling regulators without a cited paper, each acts on RYR2: PRKX, PRKY [HPRD, PhosphoSite, phosphoELM]
Signalling regulators without a cited paper, each activates RYR2: RAPGEF3, RAPGEF4 [KEGG]
E2F6 (Transcription factor E2F6) induces transcription of RYR2 [HTRI, HTRIdb, DoRothEA confidence D; PMID 12909625]
Phosphorylation at Ser2031 by PRKACA [PhosphoSite, phosphoELM]; PRKX [PhosphoSite, phosphoELM]; PRKY [PhosphoSite, phosphoELM]
Phosphorylation at Ser2808 by CAMK2A [HPRD, KEA, PhosphoSite, phosphoELM; PMID 10830164, 14514795, 14715536, 15790957, 17643448]; PRKACA [HPRD, KEA, PhosphoSite, SIGNOR, phosphoELM; PMID 10830164, 14715536, 14532276]; CAMK2D [dbPTM; PMID 10830164, 20056922]; PRKX [HPRD, PhosphoSite, phosphoELM]; PRKY [HPRD, PhosphoSite, phosphoELM]
Phosphorylation at Ser2814 by CAMK2D [dbPTM; PMID 20056922]; CAMK2A [PhosphoSite, phosphoELM]
Binding partners, no direction known: AKAP6 [BioGRID, HPRD; PMID 11352932]; CACNA1C [HPRD, Wang; PMID 11576544]; FKBP1B [BioGRID, HINT, HPRD, IntAct, Lit-BM-17; PMID 12446682, 10830164, 11237759, 12443530, 21262961, 23233753, 35857850]; RYR1 [BioGRID, HPRD; PMID 12213830]; SMAD5 [HPRD, SPIKE; PMID 15231748]; SRI [BioGRID, HPRD; PMID 33060591, 7592856]

Intercellular roles and location: intracellular, peripheral, receptor, transmembrane